OTUD5: pathway-derived functional interactions
Reactome functional interaction network. Organism: Homo sapiens.

OTUD5 acts on [catalysis] IFIH1, MAVS, RIGI, RNF135, TRAF3, TRIM25, TRIM4.